8-O-methylfusarubin alcohol (cpd33977) in ModelSEED biochemistry

formula C16H16O7, charge 0, mass 320.298; SMILES COc1cc(OC)c2c(c1O)C(=O)C(=CC(C)=O)C(CO)C2=O; InChIKey BLYMRQNXTCZZBB-UHFFFAOYSA-N

MetaCyc CPD-18186

Formed in:
- 8-O-methylfusarubin => 8-O-methylfusarubin alcohol (rxn45430)
Consumed in:
- 8-O-methylfusarubin alcohol => 8-O-methyl-5,10-dihydroxy-fusarubinaldehdye (rxn43162)
- 8-O-methylfusarubin alcohol => 2 H+ + 8-O-methylnectriafurone (rxn45794)